Pathway figure: Coupling S-adenosylmethionine–dependent methylation to growth: Design and uses
Paper: Coupling S-adenosylmethionine–dependent methylation to growth: Design and uses. Hao Luo, et al. PLoS Biol. 2019 Mar;17(3):e2007050. PMC6411097, F1
Text mining of the figure suggests these Homo sapiens genes: MET

Caption: Native reactions are colored in gray, and heterologous reactions are colored in cyan. Dashed lines represent multiple enzymatic reactions. Red shaded lines indicate an inactive pathway after gene deletion (red cross). Metabolically related reactions are boxed together. Numbers shown are simulated metabolic fluxes as mmol gram per dry weight per hour. μ indicates the growth rate. CYS, cysteine; cysE, serine acetyltransferase; Cys3, cystathionine-γ-lyase; Cys4, cystathionine-β-synthase; MET, methionine; Mtase, methyltransferase; SAM, S-adenosylmethionine; SER, serine.
